Text mining of the figure suggests these Homo sapiens genes: FOXO1, DEPTOR, PDK1, GRB10, TSC1, TSC2, RHEB, TFEB, ULK1

Caption: Overview of the mTOR signaling pathway and its associated regulators and functions
Paper: mTOR Signaling Pathway in Bone Diseases Associated with Hyperglycemia. Shuangcheng Wang, et al. Int J Mol Sci. 2023 Jun;24(11). PMC10252649, F1
Pathway figure: mTOR Signaling Pathway in Bone Diseases Associated with Hyperglycemia
